Organism: Bacillus cereus (strain ATCC 10987 / NRS 248)

Sub-pathway: (S)-tetrahydrodipicolinate from L-aspartate
Step 4 of 4: 4-hydroxy-tetrahydrodipicolinate reductase, gene dapB (BCE_1661), UniProt Q73AW1, EC 1.17.1.8
  (S)-2,3,4,5-tetrahydrodipicolinate + NAD(+) + H2O = (2S,4S)-4-hydroxy-2,3,4,5-tetrahydrodipicolinate + NADH + H(+) [RHEA:35323]
  (S)-2,3,4,5-tetrahydrodipicolinate + NADP(+) + H2O = (2S,4S)-4-hydroxy-2,3,4,5-tetrahydrodipicolinate + NADPH + H(+) [RHEA:35331]
  Location: Cytoplasm
  Function: Catalyzes the conversion of 4-hydroxy-tetrahydrodipicolinate (HTPA) to tetrahydrodipicolinate.
  Evidence for the pathway: by sequence model

Sub-pathway: LL-2,6-diaminopimelate from (S)-tetrahydrodipicolinate (acetylase route)
Step 1 of 3: 2,3,4,5-tetrahydropyridine-2,6-dicarboxylate N-acetyltransferase, gene dapH (BCE_4030), UniProt Q731Y5, EC 2.3.1.89
  (S)-2,3,4,5-tetrahydrodipicolinate + acetyl-CoA + H2O = L-2-acetamido-6-oxoheptanedioate + CoA [RHEA:13085]
  Function: Catalyzes the transfer of an acetyl group from acetyl-CoA to tetrahydrodipicolinate.
  Evidence for the pathway: by sequence model
Step 3 of 3: N-acetyldiaminopimelate deacetylase, gene BCE_4029, UniProt Q731Y6, EC 3.5.1.47
  N-acetyl-(2S,6S)-2,6-diaminopimelate + H2O = (2S,6S)-2,6-diaminopimelate + acetate [RHEA:20405]
  Function: Catalyzes the conversion of N-acetyl-diaminopimelate to diaminopimelate and acetate.
  Evidence for the pathway: by sequence model

Sub-pathway: DL-2,6-diaminopimelate from LL-2,6-diaminopimelate
Step 1 of 1: Diaminopimelate epimerase, gene dapF (BCE_5074), UniProt Q72YE7, EC 5.1.1.7
  (2S,6S)-2,6-diaminopimelate = meso-2,6-diaminopimelate [RHEA:15393]
  Location: Cytoplasm
  Evidence for the pathway: by sequence model

Pathway: L-lysine biosynthesis via DAP pathway (amino-acid biosynthesis) in Bacillus cereus (strain ATCC 10987 / NRS 248).
